Increase, intracellular calcium leads to Disruption, neurotransmitter release
Key event relationship 2954, AOP-Wiki
Upstream event: Increase, intracellular calcium
Downstream event: Disruption, neurotransmitter release

Taxa (evidence): Rattus norvegicus (moderate), Homo sapiens (moderate), Mus musculus (moderate)
Life stages: Adult (moderate)
Sex: Female (moderate), Mixed (moderate)

Part of:
- Activation of MEK-ERK1/2 leads to deficits in learning and cognition via disrupted neurotransmitter release (AOP 499)

Description:
While intracellular Ca regulation is an important aspect of a number of processes in a variety of cells, it is particularly critical in nerve cell terminals where Ca mediates transmitter release (Augustine et al., 1987). Many synaptic connections during brain development involve calcium signaling, which directs structural as well as functional adaptation in neurons (Lohmann 2009; Michaelson and Lohmann 2010) and astrocytes (Navarette et al., 2013) to establish synaptic selectivity in the developing brain (Katherine von Stackelberg 2015). While astrocytes have long been known to support neuronal signaling, there is increasing evidence that astrocytes detect synaptic activity and engage in reciprocal signaling with neurons, again based on variations in intracellular Ca2+ (Volterra et al., 2014; Barkera and Ullian 2008).

Evidence collection:
This KER was identified as part of an Environmental Protection Agency effort to represent putative AOPs from peer-reviewed literature which were heretofore unrepresented in the AOP-Wiki. The KER is referenced in publications which were cited in the originating work for the putative AOP "Activation of MEK-ERK1/2 leads to deficits in learning and cognition via ROS and apoptosis", Katherine von Stackelberg & Elizabeth Guzy & Tian Chu & Birgit Claus Henn, 2015. Exposure to Mixtures of Metals and Neurodevelopmental Outcomes: A Multidisciplinary Review Using an Adverse Outcome Pathway Framework, Risk Analysis, John Wiley & Sons, vol. 35(6), pages 971-1016, June.
This evidence was assembled from a literature search relying on standard search engines such as PubMed, Web of Science, Google Scholar, Environmental Index, Scopus, Toxline, and Toxnet and the search strategy included terms related to metal mixtures, individual metals (e.g., arsenic, lead, manganese, and cadmium), neurodevelopmental health outcomes, and associated Medical Subject Headings (MeSH) terms.

Biological plausibility:
Lead (1-30 uM) was also observed to induce a concentration-dependent release of dopamine from striatal synaptosomes under conditions of spontaneous release (Minnema et al., 1986). Similar lead induced neurotransmitter release has been demonstrated for acetylcholine at the neuromuscular junction, as reflected by increase miniature-end-plate potentials (Cooper and Manalis 1983), and in cortical synaptosomes (Suszkiw et al., 1984). Although the mechanisms by which lead induces transmitter release are unresolved, the increased release may result from an increase in intrasynaptosomal free calcium which has been shown to increase release (Katz 1969).

Empirical evidence:
Lead could act to increase spontaneous transmitter release by increasing the intraneuronal ionized Ca concentration (Kolton and Yarri 1982). One means by which the intraneuronal free Ca could be elevated is by inhibition of Ca extrusion; specifically, inhibition of the Mg2+-dependent Ca-ATPase (Minnema et al., 1988). The extrusion of Ca by Ca-ATPase at the plasma membrane is the dominant means by which the intraneuronal Ca concentration is maintained during “resting” conditions (Snelling and Nicholls 1985). Although Pb has been reported to be a weak inhibitor of this enzyme (Thompson and Nechay 1981), the Pb-induced increase in 45Ca efflux observed in the current study (Minnema et al., 1988) would not be expected if Ca-ATPase inhibition is the mechanism by which Pb increases transmitter release. The similar concentration/release effects and temporal relationships between transmitter release and 45Ca efflux suggest that Pb may displace bound Ca from intraneuronal Ca sources (Minnema et al., 1988). The slight temporal differences in onset and peak effects (i.e., the effect of Pb on transmitter release precedes its effect on 45Ca efflux) are consistent with the view that Pb increases the intraneuronal ionized Ca concentration, which would first interact at the intraneuronal site mediating transmitter release, and subsequently this Ca would be extruded from the nerve ending (Minnema et al., 1988).
We next investigated the consequences of astrocyte Ca2+ signal on human neurons. In hippocampal slices, local application of ATP evoked astrocyte Ca2+ elevations that propagated as a wave throughout the Stratum radiatum reaching the Stratum pyramidale, and then evoking Ca2+ elevations in pyramidal neurons after a conspicuous delay from the initial astrocyte Ca2+ elevations, suggesting that astrocyte Ca2+ stimulates the release of gliotransmitters that acting on transmitter receptors affect the intracellular Ca2+ levels in human neurons (Navarette et al., 2013).
Local application of ATP, which elevated Ca2+ levels in astrocytes, also increased the frequency of slow inward currents (SIC) in both hippocampal and cortical neurons. While SIC frequency was insensitive to TTX (n = 3 neurons), SICs were abolished by 50 µM AP5, indicating that they were independent of action potential-evoked neurotransmitter release and that they were mediated by NMDARs. Therefore, in agreement with compelling evidence obtained in rodents (Parri et al., 2001; Fellin, Tommaso, et al. 2004; Gertrudis and Araque 2005; Navarrete et al., 2008; Shigetomi, Eiji, et al. 2008; Bardoni, Rita, et al., 2010; Sasaki, Takuya, et al. 2011), Ca2+ elevations in human astrocytes stimulate the release of glutamate that activates NMDARs in neurons, indicating the existence of gliotransmission and astrocyte-to-neuron communication in human brain tissue (Navarette et al., 2013).

Uncertainties and inconsistencies:
Synaptotagmin I (Syt) is a Ca2+ -sensing protein found in neurotransmitter vesicles and is responsible for promoting vesicular fusion in the presence of Ca2+ signaling (Chicka et al., 2008). Pb2+ bound Syt with 1000-fold higher affinity than Ca2+, which may prevent detection of Ca2+ signaling essential to neurotransmission (Bouton et al., 2001). Although Pb2+ exposure did not affect Syt protein expression in cultured hippocampal neurons (Neal et al., 2010), it is possible that Pb2+ may interfere with the Ca2+-sensing ability of Syt in neurons, thus masking the cellular signal for Ca2+-dependent vesicular release (Neal and Guilarte 2010).
Pb2+ interactions with Syt may be related to the ability of Pb2+ to mimic Ca2+ (Neal and Guilarte 2010). Pb2+ has an ionic radius of 1.2 Å, which is similar to the ionic radius of Ca2+ (0.99 Å) (Chao et al., 1984; Garza et al., 2006). The positive charges and high electronegativity (2.33 on the Pauling scale) of Pb2+ may allow it to interact with the same residues on Ca2+ binding sites that interact with Ca2+ ions (Garza et al., 2006). Pb2+ has been shown to interact with several neuronal intracellular Ca2+-binding proteins in addition to Syt (described above), such as the Ca2+-binding protein calmodulin (CaM) (Chao et al., 1984; Habermann et al., 1983; Kern et al., 2000), the CaM/Ca2+-dependent phosphatase calcineurin (Kern and Audesirk 2000), CaMKII (Toscano et al., 2005), and protein kinase C (Simons 1993; Sun et al., 1999; Toscano and Schanne 2000; Long et al., 1994), suggesting that Ca2+ mimicry may be a common characteristic of Pb2+ toxicity (Bressler et al., 1999; Marchetti 2003; Richardt et al., 1986). Thus, the ability of Pb2+ to mimic Ca2+ may interfere with normal synaptic signaling events (Neal and Guilarte 2010).
Another hypothesis regarding the disruption of neurotransmission is that Pb2+ may interfere with Ca2+ signals by inhibiting Ca2+ channels (Xiao et al., 2006; Braga et al., 1999; 35). Neurotransmission relies on the influx of Ca2+ from P/Q-, N-, and to some extent R-type voltage-gated Ca2+ channels (VGCCs) (Xu et al., 2007). Pb2+ has been shown to inhibit VGCCs in recombinant systems with high affinity (Peng et al., 2002). Furthermore, removal of extracellular Ca2+ resulted in identical effects on IPSC frequency as Pb2+ exposure, suggesting that the Pb2+-induced inhibition of IPSC frequency is via reduction of Ca2+ influx through VGCCs (Xiao et al., 2006). Inhibition of presynaptic VGCCs may prevent the necessary rise in internal Ca2+ required for fast, Ca2+-dependent vesicular release, thus interfering with neurotransmission (Neal and Guilarte 2010).
Cadmium may block the influx of Ca2+ through membrane channels into the nerve terminal following the action potential, these decrease in calcium influx caused by Cd would be associated with an altered transmitter release (Antonio et al., 1999).

Time scale:
Calcium efflux and induced spontaneous transmitter release occur on a seconds to minutes time-scale (Minnema et al., 1988).

Feedback loops:
It has been clear for quite some time that influx of calcium at the synapse mediates synaptic plasticity in adult as well as developing neurons (Malenka et al., 1988). Despite this long-standing appreciation of the importance of calcium signaling for synaptic plasticity, it is virtually unknown what the properties of calcium transients are that determine whether a synapse becomes potentiated or depressed (Malenka and Bear 2004). Some models suggest that moderate increases in calcium may activate primarily phosphatases (e.g., calcineurin and protein phosphatase-1) that in turn facilitate synaptic depression (Mansuy and Shenolikar 2006). In contrast, the activation of kinases (e.g., calcium/calmodulin-dependent protein kinase II, CaMKII) by high-amplitude calcium transients may favor potentiation (Lisman et al., 2002). This is in fact an interesting parallel to the regulation of attractive vs. repulsive axon guidance by calcium: larger calcium transients can activate CaMKII and induce turns toward the side of calcium elevation, whereas smaller calcium increases activate the phosphatases calcineurin and phosphatase-1 and trigger repulsive turns (Wen et al., 2004; Zheng and Poo 2007).

References:
Augustine, George J., Milton P. Charlton, and Stephen J. Smith. "Calcium action in synaptic transmitter release." Annual review of neuroscience 10.1 (1987): 633-693.
Bardoni, Rita, et al. "Glutamate‐mediated astrocyte‐to‐neuron signalling in the rat dorsal horn." The Journal of physiology 588.5 (2010): 831-846.
Barker AJ, Ullian EM. New roles for astrocytes in developing synaptic circuits. Communicative & Integrative Biology, 2008; 1(2):207–211.
Bouton CMLS, Frelin LP, Forde CE, Godwin HA, Pevsner J (2001) Synaptotagmin i is a molecular target for lead. J Neurochem 76:1724–1735
Braga MFM, Pereira EFR, Albuquerque EX (1999) Nanomolar concentrations of lead inhibit glutamatergic and GABAergic transmission in hippocampal neurons. Brain Res 826:22–34
Bressler J, Kim KA, Chakraborti T, Goldstein G (1999) Molecular mechanisms of lead neurotoxicity. Neurochem Res 24:595–600
Chao SH, Suzuki Y, Zysk JR, Cheung WY (1984) Activation of calmodulin by various metal cations as a function of ionic radius. Mol Pharmacol 26:75–82
Chicka MC, Hui E, Lui H, Chapman ER (2008) Synaptotagmin arrests the snare complex before triggering fast, efficient membrane fusion in response to Ca2+. Nat Struct Mol Biol 15:827–835
Cooper, G., and Manalis, R. (1983). Influence of heavy metals on synaptic transmission: A review. Neurotoxicology 4, 69-84.
Fellin, Tommaso, et al. "Neuronal synchrony mediated by astrocytic glutamate through activation of extrasynaptic NMDA receptors." Neuron 43.5 (2004): 729-743.
Garza A, Vega R, Soto E (2006) Cellular mechanisms of lead neurotoxicity. Med Sci Monit 12:RA57–RA65
Habermann E, Crowell K, Janicki P (1983) Lead and other metals can substitute for Ca2+ in calmodulin. Arch Toxicol 54:61–70
Katherine von Stackelberg & Elizabeth Guzy & Tian Chu & Birgit Claus Henn, 2015. Exposure to Mixtures of Metals and Neurodevelopmental Outcomes: A Multidisciplinary Review Using an Adverse Outcome Pathway Framework, Risk Analysis, John Wiley & Sons, vol. 35(6), pages 971-1016, June.
Katz, B. (1969). The Release of Neural Transmitter Substances. Thomas, Springfield, Ill.
Kern M, Audesirk G (2000) Stimulatory and inhibitory effects of inorganic lead on calcineurin. Toxicology 150:171–178
Kern M, Wisniewski M, Cabell L, Audesirk G (2000) Inorganic lead and calcium interact positively in activation of calmodulin. Neurotoxicology 3:353–363
Kolton, L., and Yarri, Y. (1982). Sites of action of lead on spontaneous transmitter release from motor nerve terminals. Isr. J. Med. Sci. 18, 165-17
Lisman, J., Schulman, H., & Cline, H. (2002). The molecular basis of CaMKII function in synaptic and behavioural memory. Nature Reviews. Neuroscience, 3, 175–190.
Lohmann C. Calcium signaling and the development of specific neuronal connections. Progress in Brain Research, 2009; 175:443–452.
Lohmann, Christian. "Calcium signaling and the development of specific neuronal connections." Progress in brain research 175 (2009): 443-452.
Long GJ, Rosen JF, Schanne FAX (1994) Lead activation of protein kinase C from rat brain. J Biol Chem 269:834–837
M.T. Antonio, I. Corpas, M.L. Leret Neurochemical changes in newborn rat's brain after gestational cadmium and lead exposure Toxicol. Lett., 104 (1999), pp. 1-9
Malenka, R. C., & Bear, M. F. (2004). LTP and LTD: an embarrassment of riches. Neuron, 44, 5–21.
Malenka, R. C., Kauer, J. A., Zucker, R. S., & Nicoll, R. A. (1988). Postsynaptic calcium is sufficient for potentiation of hippocampal synaptic transmission. Science, 242, 81–84.
Mansuy, I. M., & Shenolikar, S. (2006). Protein serine/threonine phosphatases in neuronal plasticity and disorders of learning and memory. Trends in Neurosciences, 29, 679–686.
Marchetti C (2003) Molecular targets of lead in brain neurotoxicity. Neurotox Res 5:221–236
Michaelson K, Lohmann C. Calcium dynamics at developing synapses: Mechanisms and functions. European Journal of Neuroscience, 2010; 32:218–223.
Minnema, Daniel J., I. A. Michaelson, and G. P. Cooper. "Calcium efflux and neurotransmitter release from rat hippocampal synaptosomes exposed to lead." Toxicology and applied pharmacology 92.3 (1988): 351-357.
Minnema, Daniel J., Robert D. Greenland, and I. Arthur Michaelson. "Effect of in vitro inorganic lead on dopamine release from superfused rat striatal synaptosomes." Toxicology and applied pharmacology 84.2 (1986): 400-411.
Navarette M, Perea G, Maglio L, Pastor J, de Sola RG, Araque A. Astrocyte calcium signal and gliotransmission in human brain tissue. Cerebral Cortex, 2013; 23:1240–1246.
Navarrete, Marta, and Alfonso Araque. "Endocannabinoids mediate neuron-astrocyte communication." Neuron 57.6 (2008): 883-893.
Neal AP, Stansfield KH, Worley PF, Thompson RE, Guilarte TR (2010) Lead exposure during synaptogenesis alters vesicular proteins and impairs vesicular release: potential role of NMDA receptor-dependent BDNF signaling. Toxicol Sci 116:249–263
Neal, A.P., Guilarte, T.R. Molecular Neurobiology of Lead (Pb2+): Effects on Synaptic Function. Mol Neurobiol 42, 151–160 (2010). https://doi.org/10.1007/s12035-010-8146-0
Parri, H. Rheinallt, Timothy M. Gould, and Vincenzo Crunelli. "Spontaneous astrocytic Ca2+ oscillations in situ drive NMDAR-mediated neuronal excitation." Nature neuroscience 4.8 (2001): 803-812.
Peng S, Hajela RK, Atchison WD (2002) Characteristics of block by Pb2+ of function of human neuronal L-, N-, and R-type Ca2+ channels transiently expressed in human embryonic kidney 293 cells. Mol Pharmacol 62:1418–1430
Perea, Gertrudis, and Alfonso Araque. "Properties of synaptically evoked astrocyte calcium signal reveal synaptic information processing by astrocytes." Journal of Neuroscience 25.9 (2005): 2192-2203.
Richardt G, Federolf G, Habermann E (1986) Affinity of heavy metal ions to intracellular Ca2+-binding proteins. Biochem Pharmacol 35:1331–1335
Sasaki, Takuya, et al. "Locally synchronized astrocytes." Cerebral cortex 21.8 (2011): 1889-1900.
Shigetomi, Eiji, et al. "Two forms of astrocyte calcium excitability have distinct effects on NMDA receptor-mediated slow inward currents in pyramidal neurons." Journal of Neuroscience 28.26 (2008): 6659-6663.
Simons TJB (1993) Lead-calcium interactions in cellular lead toxicity. Neurotoxicology 14:77–86
Snelling, R., and Nicholls, D. (1985). Calcium efflux and cycling across the synaptosomal plasma membrane. Biochem. J. 226,225-23 1
Sun X, Tian X, Tomsig JL, Suszkiw JB (1999) Analysis of differential effects of Pb2+ on protein kinase C isozymes. Toxicol Appl Pharmacol 156:40–45
Suszkiw et al., (1984) Effects of Pb2+ and Cd2+ on acetylcholine release and Ca2+ movements in synaptosomes subcellular fractions from rat brain and torpedo electric organ. Brain Res. 323, 3 1-46.
Thompson, J., and Nechay, B. (1981). Inhibition by metals of canine renal calcium, magnesium-activated adenosinetriphosphatase. J. Toxicol. Environ. Health 7, 901-908
Toscano CD, O’Callaghan JP, Guilarte TR (2005) Calcium/calmodulin-dependent protein kinase II activity and expression are altered in the hippocampus of Pb2+-exposed rats. Brain Res 1044:51–58
Toscano CD, Schanne FAX (2000) Lead-induced activation of protein kinase C in rat brain cortical synaptosomes. Ann NY Acad Sci 919:307–311
Volterra A, Liaudet N, Savtchouk I. Astrocyte Ca2+ signalling: An unexpected complexity. Nature Reviews Neuroscience, 2014; 15:327–335,
Wen, Z., Guirland, C., Ming, G. L., & Zheng, J. Q. (2004). A CaMKII/calcineurin switch controls the direction of Ca(2+)-dependent growth cone guidance. Neuron, 43, 835–846.
Xiao C, Gu Y, Zhou CY, Wang L, Zhang MM, Ruan DY (2006) Pb2+ impairs GABAergic synaptic transmission in rat hippocampal slices: a possible involvement of presynaptic calcium channels. Brain Res 1088:93–100
Xu J, He L, Wu LG (2007) Role of Ca2+ channels in short-term synaptic plasticity. Curr Opin Neurobiol 17:352–35
Zheng, J. Q., & Poo, M. M. (2007). Calcium signaling in neuronal motility. Annual Review of Cell and Developmental Biology, 23, 375–404.